Probing predilection to Crohn's disease and Crohn's disease flares: A crowd-sourced bioinformatics approach
Probing predilection to Crohn's disease and Crohn's disease flares: A crowd-sourced bioinformatics approach. Jihad Aljabban, et al. J Pathol Inform. 2022;13:100094. PMC9576970, F4

Ingenuity pathway analysis of TNF signaling in our analysis of active vs inactive Crohn's disease. Genes are implicated in several disease potential disease processes including the inflammatory response, metabolism, and transport. Legend illustrates relationship between genes. See legend for identification of shapes.

Possible Homo sapiens genes, matched automatically to the figure's text: CXCR2, IL6, MMP12, TP53, NFKBIA, MMP1, TNF, IFNG, STAT1, STAT3, PTGS2, IL1B, JUN, CXCL1, MMP7, SLC3A1
Possible Mus musculus genes, matched automatically to the figure's text: Cxcr2, Il6, Mmp12, Nfkbia, Tnf, Ifng, Stat1, Stat3, Ptgs2, Rela, Il1b, Jun, Cxcl1, Mmp7, Slc3a1
